MOG1 (SGD:S000003835)
GO-CAM causal activity model. Organism: Saccharomyces cerevisiae S288C.

Annotated activities:
- MOG1 acts in protein import into nucleus [mutant phenotype: PMID 9860978]
- MOG1 acts in protein import into nucleus (input GSP1) [mutant phenotype: PMID 11024003]
- MOG1 has small GTPase binding; input GSP1 [direct assay: PMID 9860978]
Other statements:
- MOG1 (located in nucleus) [direct assay: PMID 9860978]